Pathway: isopentenyl diphosphate biosynthesis via DXP pathway
Organism: Rhodopirellula baltica (strain DSM 10527 / NCIMB 13988 / SH1)

Class: Isoprenoid biosynthesis

Sub-pathway: isopentenyl diphosphate from 1-deoxy-D-xylulose 5-phosphate
Step 1 of 6: 1-deoxy-D-xylulose 5-phosphate reductoisomerase, gene dxr (RB5568), UniProt Q7URM5, EC 1.1.1.267
  1-deoxy-D-xylulose 5-phosphate + NADPH + H(+) => 2-C-methyl-D-erythritol 4-phosphate + NADP(+) [RHEA:13717]
  Cofactors: Mg(2+), Mn(2+)
  Function: Catalyzes the NADPH-dependent rearrangement and reduction of 1-deoxy-D-xylulose-5-phosphate (DXP) to 2-C-methyl-D-erythritol 4-phosphate (MEP).
  Evidence for the pathway: by sequence model
Step 2 of 6: 2-C-methyl-D-erythritol 4-phosphate cytidylyltransferase, gene ispD (RB9133), UniProt Q7UM15, EC 2.7.7.60
  2-C-methyl-D-erythritol 4-phosphate + CTP + H(+) = 4-CDP-2-C-methyl-D-erythritol + diphosphate [RHEA:13429]
  Function: Catalyzes the formation of 4-diphosphocytidyl-2-C-methyl-D-erythritol from CTP and 2-C-methyl-D-erythritol 4-phosphate (MEP).
  Evidence for the pathway: by sequence model
Step 3 of 6: 4-diphosphocytidyl-2-C-methyl-D-erythritol kinase, gene ispE (RB10537), UniProt Q7UEV3, EC 2.7.1.148
  4-CDP-2-C-methyl-D-erythritol + ATP = 4-CDP-2-C-methyl-D-erythritol 2-phosphate + ADP + H(+) [RHEA:18437]
  Function: Catalyzes the phosphorylation of the position 2 hydroxy group of 4-diphosphocytidyl-2C-methyl-D-erythritol.
  Evidence for the pathway: by sequence model
Step 4 of 6: 2-C-methyl-D-erythritol 2,4-cyclodiphosphate synthase, gene ispF (RB3451), UniProt Q7UU80, EC 4.6.1.12
  4-CDP-2-C-methyl-D-erythritol 2-phosphate = 2-C-methyl-D-erythritol 2,4-cyclic diphosphate + CMP [RHEA:23864]
  Cofactors: a divalent metal cation
  Evidence for the pathway: by sequence model
Step 5 of 6: 4-hydroxy-3-methylbut-2-en-1-yl diphosphate synthase (flavodoxin), gene ispG (RB2118), UniProt Q7UWC8, EC 1.17.7.3
  (2E)-4-hydroxy-3-methylbut-2-enyl diphosphate + oxidized [flavodoxin] + H2O + 2 H(+) = 2-C-methyl-D-erythritol 2,4-cyclic diphosphate + reduced [flavodoxin] [RHEA:43604]
  Cofactors: [4Fe-4S] cluster
  Function: Converts 2C-methyl-D-erythritol 2,4-cyclodiphosphate (ME-2,4cPP) into 1-hydroxy-2-methyl-2-(E)-butenyl 4-diphosphate.
  Evidence for the pathway: by sequence model
Step 6 of 6: 4-hydroxy-3-methylbut-2-enyl diphosphate reductase, gene ispH (RB9288), UniProt Q7ULU1, EC 1.17.7.4
  isopentenyl diphosphate + 2 oxidized [2Fe-2S]-[ferredoxin] + H2O = (2E)-4-hydroxy-3-methylbut-2-enyl diphosphate + 2 reduced [2Fe-2S]-[ferredoxin] + 2 H(+) [RHEA:24488]
  dimethylallyl diphosphate + 2 oxidized [2Fe-2S]-[ferredoxin] + H2O = (2E)-4-hydroxy-3-methylbut-2-enyl diphosphate + 2 reduced [2Fe-2S]-[ferredoxin] + 2 H(+) [RHEA:24825]
  Cofactors: [4Fe-4S] cluster
  Evidence for the pathway: by sequence model
